EC 5.4.99.64: 2-hydroxyisobutanoyl-CoA mutase (BRENDA) (part 2 of 2)
Reaction: 2-hydroxy-2-methylpropanoyl-CoA = (S)-3-hydroxybutanoyl-CoA

Application:
- synthesis (introduction of a 2-hydroxyisobutyric acid synthesis route in Escherichia coli by concomitantly expressing the RCM genes and phaA and phaB, encoding beta-ketothiolase and NADP-dependent (R)-3-hydroxybutyryl-CoA dehydrogenase. A concentration of 3-hydroxybutyric acid of up to 17.7 mM can be obtained within 8 days of feeding the recombinant strain with gluconic acid as the main carbon source); Kyrpidia tusciae DSM 2912 [Weichler 2015]
- synthesis (synthesis of 2-hydroxyisobutanoate in Cupriavidus necator H16 expressing mutase genes HcmA and HcmB. Due to the enantiospecificity of the mutase, fructose is a weaker substrate for 2-hydroxyisobutanoate synthesis than butanoate. Production rates achieved with the poly-3-hydroxybutanoate-negative strain H16 PHB?4 on butanoate are higher than on fructose. Using the wild-type does not significantly improve the production rates, the latter shows a 34fold and a 5fold lower 2-hydroxyisobutanoate synthesis rate compared to H16 PHB?4 on fructose and butanoate, respectively. Both strains show concomitant excretion of undesired side products, such as pyruvate and 3-hydroxybutanoate); Aquincola tertiaricarbonis [Przybylski 2013]

Names used:
- 2-hydroxyisobutyryl-CoA mutase; Aquincola tertiaricarbonis [Yaneva 2012, Kurteva-Yaneva 2015]
- Btus_0469 (gene name, subunit RcmA); Kyrpidia tusciae DSM 2912 [Weichler 2015]
- Btus_0470 (gene name, subunit RcmB); Kyrpidia tusciae DSM 2912 [Weichler 2015]
- HCM; Aquincola tertiaricarbonis [Kurteva-Yaneva 2015]
- HcmA; Aquincola tertiaricarbonis [Przybylski 2013]
- hcmAB; Aquincola tertiaricarbonis [Yaneva 2012, Kurteva-Yaneva 2015]
- HcmB; Aquincola tertiaricarbonis [Przybylski 2013]
- RcmA; Kyrpidia tusciae DSM 2912 [Weichler 2015]
- RcmB; Kyrpidia tusciae DSM 2912 [Weichler 2015]

References:
[Yaneva 2012] Yaneva, N.; Schuster, J.; Schafer, F.; Lede, V.; Przybylski, D.; Paproth, T.; Harms, H.; Muller, R.H.; Rohwerder, T. Bacterial acyl-CoA mutase specifically catalyzes coenzyme B12-dependent isomerization of 2-hydroxyisobutyryl-CoA and (S)-3-hydroxybutyryl-CoA (2012), J. Biol. Chem., 287, 15502-15511.
[Weichler 2015] Weichler, M.T.; Kurteva-Yaneva, N.; Przybylski, D.; Schuster, J.; Mueller, R.H.; Harms, H.; Rohwerder, T. Thermophilic coenzyme B12-dependent acyl coenzyme A (CoA) mutase from Kyrpidia tusciae DSM 2912 preferentially catalyzes isomerization of (R)-3-hydroxybutyryl-CoA and 2-hydroxyisobutyryl-CoA (2015), Appl. Environ. Microbiol., 81, 4564-4572.
[Przybylski 2013] Przybylski, D.; Rohwerder, T.; Harms, H.; Yaneva, N.; Mueller, R.H. Synthesis of the building block 2-hydroxyisobutyrate from fructose and butyrate by Cupriavidus necator H16 (2013), Appl. Microbiol. Biotechnol., 97, 8875-8885.
[Kurteva-Yaneva 2015] Kurteva-Yaneva, N.; Zahn, M.; Weichler, M.T.; Starke, R.; Harms, H.; Muller, R.H.; Strater, N.; Rohwerder, T. Structural basis of the stereospecificity of bacterial B12-dependent 2-hydroxyisobutyryl-CoA mutase (2015), J. Biol. Chem., 290, 9727-9737.